Data on one enzyme class from the literature (BRENDA)
Reaction: Quinaldate + acceptor + H2O = Kynurenate + reduced acceptor

Natural substrates and products:
- Quinaldate + acceptor -> ? (inducible enzyme); Serratia marcescens, Serratia marcescens 2CC-1 [Fetzner 1993]

Substrates and products:
- nicotinic acid + acceptor -> 6-hydroxynicotinic acid + reduced acceptor; Serratia marcescens, Serratia marcescens 2CC-1 [Fetzner 1993]
- quinaldate + 2-(4-iodophenyl)-3-nitrophenyl-5-phenyltetrazolium chloride + H2O <=> kynurenate + reduced 2-(4-iodophenyl)-3-nitrophenyl-5-phenyltetrazolium chloride; Pseudomonas sp., Pseudomonas sp. AK-2, Serratia marcescens, Serratia marcescens 2CC-1 [Sauter 1993, Fetzner 1993]
- quinaldate + acceptor -> kynurenate + reduced acceptor (acceptor: K3[Fe(CN)6]); Serratia marcescens, Serratia marcescens 2CC-1 [Fetzner 1993]
- quinaldate + acceptor -> kynurenate + reduced acceptor (acceptors: 1,4-benzoquinone, 1,2-naphthoquinone, nitro blue tetrazolium chloride, 2,6-dichlorophenol indophenol, thionine, menadione, 2,4,6-trinitrobenzo sulfonic acid; product: i.e. 4-hydroxyquinoline 2-carboxylic acid. 20% of the activity with quinaldate); Pseudomonas sp., Pseudomonas sp. AK-2 [Sauter 1993]
- quinaldate + acceptor -> kynurenate + reduced acceptor (acceptors: phenazine methosulfate, medola's blue, cytochrome c, 2-(4-iodophenyl)-3-nitrophenyl-5-phenyltetrazolium chloride); Serratia marcescens, Serratia marcescens 2CC-1 [Fetzner 1993]
- quinaldate + acceptor -> kynurenate + reduced acceptor (acceptors: phenazine methosulfate, medola's blue, cytochrome c, 2-(4-iodophenyl)-3-nitrophenyl-5-phenyltetrazolium chloride; product: i.e. 4-hydroxyquinoline 2-carboxylic acid. 20% of the activity with quinaldate); Pseudomonas sp., Pseudomonas sp. AK-2 [Sauter 1993]
- quinaldate + acceptor -> kynurenate + reduced acceptor (i.e. quinoline 2-carboxylic acid; product: i.e. 4-hydroxyquinoline 2-carboxylic acid. 20% of the activity with quinaldate); Pseudomonas sp., Pseudomonas sp. AK-2 [Sauter 1993]
- quinoline 8-carboxylic acid + reduced acceptor -> ?; Pseudomonas sp., Pseudomonas sp. AK-2 [Sauter 1993]

Cofactors:
- FAD (enzyme contains 1.8 mol of FAD per mol of enzyme); Pseudomonas sp. [Sauter 1993]
- Pterin molybdenum cofactor (molybdenum is probably associated with molybdopterin cytosine dinucleotide as organic part of the cofactor, 2 mol of molybdopterin cytosine dinucleotide per mol of enzyme); Pseudomonas sp. [Sauter 1993]

Metals and ions:
- Iron (contains 7.6 g-atom of iron per mol of enzyme and 7.5 g-atom of acid-labile sulfur per mol of enzyme); Pseudomonas sp. [Sauter 1993]
- Iron (enzyme contains 2.3-3.7 gatom of iron per mol of enzyme); Serratia marcescens [Fetzner 1993]
- Molybdenum (enzyme contains 0.5-0.6 gatom of molybdenum per mol of enzyme); Serratia marcescens [Fetzner 1993]
- Molybdenum (enzyme contains 1.6 g-atom per mol of enzyme); Pseudomonas sp. [Sauter 1993]

Inhibitors (-):
- Acriflavine; Pseudomonas sp. [Sauter 1993]
- CoCl2; Pseudomonas sp. [Sauter 1993]
- Cu2+; Pseudomonas sp., Serratia marcescens [Sauter 1993, Fetzner 1993]
- Hg2+; Serratia marcescens [Fetzner 1993]
- KCN; Serratia marcescens [Fetzner 1993]
- KCN (74% reactivation with S2-); Pseudomonas sp. [Sauter 1993]
- methanol; Pseudomonas sp., Serratia marcescens [Sauter 1993, Fetzner 1993]
- Mn2+; Pseudomonas sp., Serratia marcescens [Sauter 1993, Fetzner 1993]
- NaAsO2; Pseudomonas sp., Serratia marcescens [Sauter 1993, Fetzner 1993]
- NiCl2; Pseudomonas sp. [Sauter 1993]
- p-hydroxymercuribenzoate; Pseudomonas sp., Serratia marcescens [Sauter 1993, Fetzner 1993]
- Quinacrine; Pseudomonas sp. [Sauter 1993]
- ZnSO4; Pseudomonas sp. [Sauter 1993]

KM:
- 0.023 mM for Quinaldate (with 2-(4-iodophenyl)-3-nitrophenyl-5-phenyltetrazolium chloride as cosubstrate); Pseudomonas sp. [Sauter 1993]
- 0.085 mM for 2-(4-iodophenyl)-3-nitrophenyl-5-phenyltetrazolium chloride (with quinaldate as cosubstrate); Serratia marcescens [Fetzner 1993]
- 1.45 mM for Quinaldate (with 2-(4-iodophenyl)-3-nitrophenyl-5-phenyltetrazolium chloride as cosubstrate); Serratia marcescens [Fetzner 1993]
- 1.6 mM for 2-(4-iodophenyl)-3-nitrophenyl-5-phenyltetrazolium chloride (with quinaldate as cosubstrate); Pseudomonas sp. [Sauter 1993]

Specific activity:
- 64.5 µmol/min/mg; Serratia marcescens [Fetzner 1993]
- 7.82 µmol/min/mg; Pseudomonas sp. [Sauter 1993]

Subunits:
- dimer (1 * 18000-19000, beta, + 1 * 75000-80000, alpha, SDS-PAGE); Serratia marcescens [Fetzner 1993]
- hexamer (2 * 20000 + 2 * 32000 + 2 * 90000, SDS-PAGE); Pseudomonas sp. [Sauter 1993]

Molecular weight:
- 20000 Da (2 * 20000 + 2 * 32000 + 2 * 90000, SDS-PAGE); Pseudomonas sp. [Sauter 1993]
- 300000 Da (gel filtration); Pseudomonas sp. [Sauter 1993]
- 32000 Da (2 * 20000 + 2 * 32000 + 2 * 90000, SDS-PAGE); Pseudomonas sp. [Sauter 1993]
- 90000 Da (2 * 20000 + 2 * 32000 + 2 * 90000, SDS-PAGE); Pseudomonas sp. [Sauter 1993]
- 90000-100000 Da (gel filtration); Serratia marcescens [Fetzner 1993]

pH optimum:
- 8; Pseudomonas sp. [Sauter 1993]

Temperature optimum:
- 60 °C (above 60°C); Pseudomonas sp. [Sauter 1993]
- 70 °C; Serratia marcescens [Fetzner 1993]

Thermal stability:
- 75 °C (5 min, 32% loss of activity); Pseudomonas sp. [Sauter 1993]

Stability:
- ethylene glycol, 0.1%, Triton X-10, 0.1%, and Tween, 0.01%, inactivate the enzyme within 1-2 days at 4 C; Serratia marcescens [Fetzner 1993]

Storage:
- -80°C, 8 days, 25% loss of activity; Serratia marcescens [Fetzner 1993]
- 4°C, 8 days, 30% loss of activity; Serratia marcescens [Fetzner 1993]

Enzyme: EC 1.3.99.18: quinaldate 4-oxidoreductase.
Class: Oxidoreductases > Acting on the CH-CH group of donors > With unknown physiological acceptors
Synonyms: Quinaldic acid 4-oxidoreductase, Oxidase, quinaldate 4-
MetaCyc pathways: nicotinate degradation II
Protein:
- 2CC-1; Serratia marcescens, Serratia marcescens 2CC-1 [Fetzner 1993]
- AK-2; Pseudomonas sp., Pseudomonas sp. AK-2 [Sauter 1993]

References:
[Sauter 1993] Sauter, M.; Tshisuaka, B.; Fetzner, S.; Lingens, F. XX. Quinaldic acid 4-oxidoreductase from Pseudomonas sp. AK-2 compared to other procaryotic molybdenum-containing hydroxylases (1993), Biol. Chem. Hoppe-Seyler, 374, 1037-1046.
[Fetzner 1993] Fetzner, S.; Lingens, F. XVIII. Purification and some properties of the molybdenum- and iron-containing quinaldic acid 4-oxidoreductase from Serratia marcescens 2CC-1 (1993), Biol. Chem. Hoppe-Seyler, 374, 363-376.